Decrease, Abdominal muscle contraction leads to Increase, Incomplete ecdysis
Key event relationship 1010, AOP-Wiki
Upstream event: Decrease, Abdominal muscle contraction
Downstream event: Increase, Incomplete ecdysis

Part of:
- Ecdysone receptor agonism leading to mortality via suppression of Ftz-f1 (AOP 4)
- Ecdysone receptor hyperactivation leading to mortality via mis-timed activation of nuclear receptor cascade (AOP 342)
- Ecdysone receptor antagonism leading to mortality via mis-timed ecdysone receptor-responsive nuclear receptor cascade (AOP 343)